Pathway figure: Synthetic biology as driver for the biologization of materials sciences
Paper: Synthetic biology as driver for the biologization of materials sciences. O. Burgos-Morales, et al. Mater Today Bio. 2021 Jun;11:100115. PMC8237365, F20

Caption: Example of a living energy conversion material.S. cerevisiae coated with indium phosphide (InP) has been metabolically engineered for the light-driven overproduction of shikimic acid. To this aim, the oxidative pentose phosphate pathway has been disrupted by deletion of the enzyme ZWF1 to reduce carbon loss in the form of CO2. However, the shikimic acid pathway required NADPH produced in the pentose phosphate pathway. To overcome this limitation, NADPH regeneration was compensated by the photogenerated electrons from InP nanoparticles, thus providing a carbon- and energy-efficient production system for shikimic acid. Aro1-D, pentafunctional aromatic enzyme; ARO1D920A, mutant pentafunctional aromatic enzyme; ARO4K229L, feedback-insensitive DAHP synthase; DAHP, 3-deoxy-d-arabinoheptulosonate-7-phosphate; E4P, erythrose-4-phosphate; F6P, fructose-6-phosphate; G6P, glucose-6-phosphate; PEP, phosphoenolpyruvate; Ri5P, ribulose-5-phosphate; RKI1, ribose-5-phosphate isomerase; TCA, tricarboxylic acid cycle; TKL1, transketolase; ZWF1, glucose-6-phosphate 1-dehydrogenase [].
